EC 5.3.3.2: isopentenyl-diphosphate DELTA-isomerase (BRENDA) (part 6 of 6)
Reaction: isopentenyl diphosphate = dimethylallyl diphosphate

Organism:
- type I enzyme; Escherichia coli [Lee 2006]

References:
[Lee 2006] Lee, S.; Poulter, C.D. Escherichia coli type I isopentenyl diphosphate isomerase: structural and catalytic roles for divalent metals (2006), J. Am. Chem. Soc., 128, 11545-11550.